Pathway figure: Salmonella ubiquitination: ARIH1 enters the fray
Paper: Salmonella ubiquitination: ARIH1 enters the fray. Damián Lobato‐Márquez, et al. EMBO Rep. 2017 Sep;18(9):1476-1477. PMC5579349, Figure 1
Automatic matches of the figure's words to Homo sapiens gene names (unchecked): RNF31, NFKB1, ARIH1, LRSAM1

Caption: (A) The E3 ubiquitin ligases ARIH1, LRSAM1, and HOIP cooperate to mediate ubiquitination (K48‐, K6‐/K27‐, and M1‐linked, respectively) of cytosolic Salmonella and restrict bacterial replication. (B) In the absence of ARIH1, LRSAM and HOIP mediate ubiquitination (K6‐/K27‐ and M1‐linked, respectively) of cytosolic Salmonella. HOIP‐mediated linear ubiquitination is increased, and the NF‐κB signaling pathway is activated. In this case, bacterial replication is not restricted. (C) In the absence of both ARIH1 and LRSAM1, HOIP‐mediated linear ubiquitination is increased and the NF‐κB signaling pathway is activated. In this case, bacterial replication is not restricted.
